Transport systems of one family in the Transporter Classification Database (Auxiliary transport proteins).

α-Crystallin B chain, CryAB, CryA2, HSPB5, of 175 aas. It has chaperone-like activity and contributes to the transparency and refractive index of the lens. It preventes aggregation of various proteins under a wide range of stress conditions (Andley 2008).
Example: CryAB of Homo sapiens
Substrates: protein
Protein: CRYAB (P02511) - Alpha-crystallin B chain - Homo sapiens (Human)

αA-Crystallin, CryAA, CryA2, HSPB5, or αBC, of 175 aas and probably 0 TMSs. Both crystallins are regulated by phosphorylation (Thornell and Aquilina 2015). It is a member of the small heat-shock protein family of proteins that respond to various stressful conditions. αBC also is found outside the lens in various non-ocular tissues and acts as a molecular chaperone by preventing aggregation of proteins, inhibits apoptosis and inflammation, and maintains cytoskeletal architecture (Reddy and Reddy 2015).
Example: CryAA of Homo sapiens
Substrates: protein
Protein: CRYAA (P02489) - Alpha-crystallin A chain - Homo sapiens (Human) - 1 TMS

Uncharacterized protein of 149 aas.
Example: UP of Ancylostoma ceylanicum (nematoda)
Protein: EYC30384.1 - hypothetical protein Y032_0005g2621 - Ancylostoma ceylanicum

Uncharacterized protein of 310 aas.
Example: UP of Taenia asiatica
Protein: VDK33924.1 - unnamed protein product - Taenia asiatica

Heat shock protein beta-9 of 160 aa
Example: HSPβ9 of Molossus molossus
Protein: XP_036123603.1 - heat shock protein beta-9 - Molossus molossus

Hsp20/alpha crystallin family protein of 147 aas
Example: α-crystallin protein of Rhodanobacter sp. C06
Substrates: protein
Protein: WP_077485219.1 - Hsp20/alpha crystallin family protein - Rhodanobacter sp. C06

Hsp20/alpha crystallin family protein of 169 aa
Example: HSP20 chaparone of Corynebacterium sp.
Substrates: protein
Protein: WP_005390806.1 - MULTISPECIES: Hsp20/alpha crystallin family protein - Corynebacterium

Hsp20/alpha crystallin family protein of 134 aa
Example: Hsp20 of Chloroflexi bacterium
Protein: MBE3040074.1 - Hsp20/alpha crystallin family protein - Chloroflexi bacterium

Hsp20/alpha crystallin family protein of 149 aa
Example: Hsp20 of Nanoarchaeota archaeon (marine sediment metagenome)
Protein: RLG19162.1 - Hsp20/alpha crystallin family protein - Nanoarchaeota archaeon

Hsp20/alpha crystallin family protein of 166 aas
Example: Hsp20 chaparone of Planctomycetaceae bacterium (hydrothermal vent metagenome)
Protein: HHM12341.1 - TPA: Hsp20/alpha crystallin family protein - Planctomycetaceae bacterium

Hsp20/alpha crystallin family protein of 167 aa
Example: Hsp20 of Natronolimnobius sp.
Protein: WP_165159837.1 - Hsp20/alpha crystallin family protein - Natronolimnobius sp. AArcel1

Together, these records describe The α-Crystallin Chaperone (CryA) Family (TC 8.A.172).